Coro1c (MGI:MGI:1345964)
Organism: Mus musculus
Type: Gene Ontology causal activity model

Annotated activities:
- Coro1c acts causally upstream of or within actin cortical patch assembly [author statement supported by traceable reference: PMID 10461187]
- Coro1c acts causally upstream of or within phagocytosis [author statement supported by traceable reference: PMID 10461187]
- Coro1c acts causally upstream of or within corpus callosum development [mutant phenotype: PMID 29078390]
- Coro1c acts causally upstream of or within actin cytoskeleton organization [author statement supported by traceable reference: PMID 10461187]
Other statements:
- Coro1c (located in cytoskeleton) [author statement supported by traceable reference: PMID 10461187]